Relations of Homo sapiens LMNB1 in Comparative Toxicogenomics Database, through Pathway Commons
Gene-to-gene relations here were derived automatically, often by joining two papers through a shared chemical. They need not mean that one gene acts on the other.

LMNB1 has its expression controlled by ESR1 [PMID 20884965]; FGF2 [PMID 37664457]; LMNB1-DT [PMID 33656867]; TGFB1 [PMID 32980322]; TP53 [PMID 19363521].
LMNB1 has its state changed by AQP7 [PMID 11972053, 32406909]; AQP9 [PMID 11972053, 19341753, 32406909]; AS3MT [PMID 28537708, 32406909]; CTSL [PMID 23968587, 32406909]; GCLC [PMID 18556457, 28229933]; GSTO1 [PMID 16930657, 32406909]; OGA; PNP [PMID 12928150, 19248796, 32406909]; SLC39A8 [PMID 18556457, 28229933]; SLCO1B1 [PMID 16479312, 32406909]; SOD2 [PMID 19100713]; SP1 [PMID 18556457, 28229933].
LMNB1 is affected by (-)-epigallocatechin 3-gallate [PMID 22079256, 31195006]; 17beta-estradiol [PMID 19167446, 20106945, 21632981, 27026707]; 2,2',4,4'-Tetrabromodiphenyl ether [PMID 19095052]; 2,4,6-tribromophenol [PMID 31675489]; 2-methylcholine [PMID 21179406]; 2-palmitoylglycerol [PMID 37199045]; 4,4'-sulfonyldiphenol [PMID 31601247, 34186270]; 5-aza-2'-deoxycytidine [PMID 19363521]; 5-fluorouracil [PMID 34151400]; 8-Br-cAMP [PMID 22079614]; Bisphenol B [PMID 34186270]; Copper [PMID 20971185, 30911355]; Dasatinib [PMID 20579391]; Enterolactone [PMID 19167446]; FR900359 [PMID 37730182]; Glyphosate [PMID 31295307]; Gold [PMID 26551149]; N(alpha)-methyl-L-tryptophan [PMID 31054353]; N-Nitrosopyrrolidine [PMID 32234424]; N-methyl-4-phenylpyridinium [PMID 24810058]; Resveratrol [PMID 17007014, 19167446]; S-(1,2-dichlorovinyl)-L-cysteine [PMID 35811015]; acrolein [PMID 32699268]; acrylamide [PMID 32763439]; actinomycin D [PMID 16001973].
LMNB1 is affected by all-trans-retinoic acid [PMID 15498508, 15982314, 16249480, 20530235, 33167477]; alpha-pinene [PMID 32699268]; aristolochic acid A [PMID 33212167]; arsenite(3-) [PMID 22959463, 32406909]; azaspiracid [PMID 28939011]; azathioprine [PMID 22623647]; benzo[a]pyrene [PMID 17292933, 20064835, 20106945, 21632981, 22316170]; benzo[a]pyrene diol epoxide I [PMID 19150397, 20382639]; beta-ionone [PMID 10203554]; bicalutamide [PMID 15638997]; bisphenol A [PMID 21786754, 29275510, 30903817, 31675489, 34186270, 37567409]; bisphenol F [PMID 34186270]; cadmium dichloride [PMID 28229933]; caffeine [PMID 31195006, 35688186]; calcitriol [PMID 21592394]; carteolol [PMID 37120125]; chelator [PMID 30911355]; cisplatin [PMID 20540955]; cladribine [PMID 15582267]; cobalt dichloride [PMID 19320972, 19376846]; copper(II) oxide [PMID 22077320, 25470785]; copper(II) sulfate [PMID 19549813]; coumestrol [PMID 19167446]; cyclophosphamide [PMID 15582267]; cyclosporin A [PMID 19159671, 20106945, 21632981, 25562108].
LMNB1 is affected by diallyl trisulfide [PMID 34995734]; dioxygen [PMID 26516004]; doxorubicin [PMID 16001973]; entinostat [PMID 27188386]; enzyme inhibitor [PMID 23301498]; folic acid [PMID 24657277]; genistein [PMID 20884965]; hydrogen peroxide [PMID 21179406, 32980322]; isotretinoin [PMID 15982314]; ivermectin [PMID 32959892]; ketoconazole [PMID 36621641]; lead(0) [PMID 28903495]; leflunomide [PMID 28988120]; lipopolysaccharide [PMID 35811015]; lovastatin [PMID 10203554, 11720884]; menadione [PMID 20044591]; mercury dichloride [PMID 12504520]; methotrexate [PMID 24657277]; mitoxantrone [PMID 15582267]; nickel atom [PMID 24768652, 25583101]; ochratoxin A [PMID 26861962]; ozone [PMID 32699268]; palbociclib [PMID 22869556]; paracetamol [PMID 12005112, 29067470, 33387578]; paraquat [PMID 19100713].
LMNB1 is affected by perfluorononanoic acid [PMID 32588087]; phenethyl isothiocyanate [PMID 26678675]; potassium chromate [PMID 22079256]; progesterone [PMID 21795739, 23012394, 23018184]; propanal [PMID 26079696]; quercetin [PMID 15221776, 19207037, 21632981]; quinomethionate [PMID 15387888]; ribonucleotide; rigosertib [PMID 21646468]; silicon dioxide [PMID 25895662]; sodium arsenite [PMID 28229933, 28595984, 29301061, 34032870, 36089002]; sunitinib [PMID 31533062]; tamibarotene [PMID 15498508]; temozolomide [PMID 31758290]; tert-butyl hydroperoxide [PMID 15336504]; testosterone [PMID 21592394]; trichostatin A [PMID 24935251, 28542535]; urethane [PMID 28818685]; valproic acid [PMID 23179753, 25979313, 27188386, 28001369]; volatile organic compound [PMID 32699268]; vorinostat [PMID 22083351]; zoledronic acid [PMID 24714768, 28871336].
LMNB1 is in a complex with G3BP1 [PMID 17620012].